VDAC3 (voltage-dependent anion channel 3)
Signalling relations curated in SPIKE. Organism: Homo sapiens.

Interacts with: SERINC3 (Y2H) [PMID 17145710]; ACTB (Y2H) [PMID 17145710]; GSTK1 (Y2H) [PMID 17145710]; MAGEA6 (Y2H) [PMID 17145710]; DDX24 (IP) [PMID 16169070]; DHRS2 (Y2H) [PMID 17145710]; HLA-B (Y2H) [PMID 17145710]; IKBKE (Y2H) [PMID 17145710]; CASP4 (Y2H) [PMID 17145710, 17353931]